MNXR147209: L-Serine hydro-lyase (adding homocysteine)

Reaction: L-homocysteine (MNXM123) + L-serine (MNXM737787) = D-cystathionine (MNXM729663) + H2O (WATER)
Mass and charge balanced.
Compounds:
- L-homocysteine (MNXM123; chebi:58199), C4H9NO2S, charge 0, SMILES [NH3+][C@@H](CCS)C(=O)[O-]
- L-serine (MNXM737787; chebi:33384), C3H7NO3, charge 0, SMILES [NH3+][C@@H](CO)C(=O)[O-]
- D-cystathionine (MNXM729663; metacycM:CPD0-1563), C7H14N2O4S, charge 0, SMILES [NH3+][C@H](CCSC[C@@H]([NH3+])C(=O)[O-])C(=O)[O-]
- H2O (WATER; mnx:WATER), H2O, charge 0, SMILES [H]O[H]
EC numbers: 4.2.1.22 (cystathionine beta-synthase)

The same reaction in each source database:
- ModelSEED rxn00953 (L-Serine hydro-lyase (adding homocysteine); Cystathionine beta-synthase; R01289; cystathionine b-synthase): L-Serine + Homocysteine = H2O + Cystathionine
- ModelSEED rxn32102 (Cystathionine beta-synthase; L-Serine hydro-lyase (adding homocysteine); cystathionine b-synthase; rxn230_v): L-Serine + Homocysteine = H2O + Cystathionine
